L-leucine biosynthesis in Mycobacterium sp. (strain JLS)

Class: Amino-acid biosynthesis

Sub-pathway: L-leucine from 3-methyl-2-oxobutanoate
Step 2 of 4: 3-isopropylmalate dehydratase large subunit, gene leuC (Mjls_1901), UniProt A3PXR2, EC 4.2.1.33
  (2R,3S)-3-isopropylmalate = (2S)-2-isopropylmalate [RHEA:32287]
  Cofactors: [4Fe-4S] cluster
  Evidence for the pathway: by sequence model
Step 2 of 4: 3-isopropylmalate dehydratase small subunit, gene leuD (Mjls_1902), UniProt A3PXR3, EC 4.2.1.33
  (2R,3S)-3-isopropylmalate = (2S)-2-isopropylmalate [RHEA:32287]
  Function: Catalyzes the isomerization between 2-isopropylmalate and 3-isopropylmalate, via the formation of 2-isopropylmaleate.
  Evidence for the pathway: by sequence model
Step 3 of 4: 3-isopropylmalate dehydrogenase, gene leuB (Mjls_1891), UniProt A3PXQ2, EC 1.1.1.85
  (2R,3S)-3-isopropylmalate + NAD(+) = 4-methyl-2-oxopentanoate + CO2 + NADH [RHEA:32271]
  Cofactors: Mg(2+), Mn(2+)
  Location: Cytoplasm
  Evidence for the pathway: by sequence model
